Reaction: (R)-carnitine (MNXM1105737) [side 1] + erucoylcarnitine (MNXM744576) [side 2] = (R)-carnitine (MNXM1105737) [side 2] + erucoylcarnitine (MNXM744576) [side 1]
Mass and charge balanced. Transport between compartments.

The same reaction in each source database:
- BiGG: L-Carnitine [mitochondrion] + Docosenoylcarnitine [cytosol] = L-Carnitine [cytosol] + Docosenoylcarnitine [mitochondrion]

Names: HMR 2706

Source identifiers: BiGG HMR_2706
MetaNetX MNXR158579
